flavanone 7-O-beta-glucosyltransferase
EC 2.4.1.185
Class: Transferases > Glycosyltransferases > Hexosyltransferases
Systematic name: UDP-glucose:flavanone 7-O-beta-D-glucosyltransferase
Also called: uridine diphosphoglucose-flavanone 7-O-glucosyltransferase; naringenin 7-O-glucosyltransferase; hesperetin 7-O-glucosyl-transferase

Reaction
  UDP-glucose + a flavanone = UDP + a flavanone 7-O-beta-D-glucoside

Reactions in KEGG
  UDP-glucose + Naringenin <=> UDP + Naringenin 7-O-beta-D-glucoside (R02897)
  UDP-glucose + Flavanone <=> UDP + Flavanone 7-O-beta-D-glucoside (R07333)
  UDP-glucose + Hesperetin <=> UDP + Hesperetin 7-O-glucoside (R08021)

Substrates
  UDP-glucose; flavanone

Products
  UDP; flavanone 7-O-beta-D-glucoside

Pathways
  Flavonoid biosynthesis (map00941)
  Metabolic pathways (map01100)

Comment
  Naringenin and hesperetin can act as acceptors. No action on flavones or flavonols.

History
  EC 2.4.1.185 created 1992

References
  McIntosh CA et al. Flavanone-specific 7-O-glucosyltransferase activity in Citrus paradisi seedlings: purification and characterization. Arch Biochem Biophys 282:50-7 (1990) PMID:2171434
  McIntosh CA and Mansell RL. Biosynthesis of naringin in Citrus paradisi - UDP-glucosyl-transferase activity in grapefruit seedlings. Phytochemistry 29:1533-1538 (1990)
